Prl8a6 (MGI:MGI:1332225)
GO-CAM causal activity model. Organism: Mus musculus.

Annotated activities:
- Prl8a6 has signaling receptor binding [sequence alignment: PMID 9832456]